Regulated entity: GRK5
Type: protein
Organism: Homo sapiens
Identifier: P34947
Protein name: G protein-coupled receptor kinase 5

Curated causal relations that act on it:
- GRK5 (G protein-coupled receptor kinase 5) up-regulates the activity of GRK5 by phosphorylation at Thr485 (LDIEQFStVKGVNLD), Ser484 (VLDIEQFsTVKGVNL).
  Evidence (PMID 8144599; in vitro): Autophosphorylation of GRK5 occurs primarily at residues Ser-484 and Thr-485. Phospholipid-stimulated autophosphorylation activates the G protein-coupled receptor kinase GRK5.
- PDGFRB (Platelet-derived growth factor receptor beta) up-regulates the activity of GRK5 by phosphorylation.
  Evidence (PMID 19092051; Homo sapiens): Purified GRK5 was tyrosine-phosphorylated by the wild-type PDGFRbeta to a stoichiometry of 0.8 mol phosphate/mol GRK5, an extent approximately 5 times greater than observed with a Y857F PDGFRbeta mutant that fails to phosphorylate exogenous substrates but autophosphorylates and activates Src normally. We conclude that GRK5 tyrosyl phosphorylation is required for the activation of GRK5 by the PDGFRbeta, but not by the beta(2)-adrenergic receptor, and that by activating GRK5, the PDGFRbeta triggers its own desensitization.